MNXR202148: reaction in the MetaNetX namespace

Reaction: UMP (MNXM1104823) [side 1] + UDP-beta-L-arabinofuranose (MNXM731135) [side 2] = UMP (MNXM1104823) [side 2] + UDP-beta-L-arabinofuranose (MNXM731135) [side 1]
Mass and charge balanced. Transport between compartments.
Compounds:
- UMP (MNXM1104823; chebi:57865), C9H11N2O9P, charge -2, SMILES O=C1C=CN([C@@H]2O[C@H](COP(=O)([O-])[O-])[C@@H](O)[C@H]2O)C(=O)N1
- UDP-beta-L-arabinofuranose (MNXM731135; chebi:61463), C14H20N2O16P2, charge -2, SMILES O=C1C=CN([C@@H]2O[C@H](COP(=O)([O-])OP(=O)([O-])O[C@H]3O[C@@H](CO)[C@H](O)[C@H]3O)[C@@H](O)[C@H]2O)C(=O)N1

The same reaction in each source database:
- Rhea 74679: UDP-beta-L-arabinofuranose(in) + UMP(out) = UDP-beta-L-arabinofuranose(out) + UMP(in)
